Reactions of EC class 1.12.2 outside named pathways (BKMS-react)

1. H2 + 2 ferricytochrome c3 = 2 H+ + 2 ferrocytochrome c3
   enzyme: cytochrome-c3 hydrogenase (EC 1.12.2.1)
   note: natural substrates, protein
   ids: KEGG R04015; BRENDA BR37071